IER3: pathway-derived functional interactions
Reactome functional interaction network. Organism: Homo sapiens.

IER3 is acted on by [expression control] GATA2, JUN, KAT2A, NFKB1.
IER3 is functionally linked, without direction, to [same complex, shared input] MAPK1, MAPK3, PPP2R5B, PPP2R5C.